Regulation of Vascular Calcification by Growth Hormone-Releasing Hormone and its Agonists
Regulation of Vascular Calcification by Growth Hormone-Releasing Hormone and its Agonists. Jian Shen, et al. Circ Res. ;122(10):1395-1408. PMC5948169, Figure 8

The binding of GHRH-A (MR409) to GHRH receptor activates the cAMP/PKA signaling pathway, resulting in inhibition of NADPH oxidase activity and dephosphorylation of NFκB (p65), which leads to the reduction of ROS and IL-6. Such effects of GHRH-A can be blocked by GHRH antagonist, MIA602, by siRNA of GHRH-R and PKA, and by chemical inhibitor H89. Reduction of ROS attenuates the expression of osteogenic genes such as transcription factor Runx2, osteonectin, osteocalcin and alkaline phosphatase. Finally, these changes lead to the inhibition of calcium phosphate deposition.

Candidate Mus musculus genes, from OCR of the figure and alias matching: Ghrhr, alp, Runx2
